Caption: Proposed mechanism by which 5‐HT/catecholamine signaling facilitates the membrane trafficking of N‐glycan. 5‐HT and NE signaling activate 5‐HT2A and the α2 receptor, which elevates cytosolic free Ca2+/TGase via converting PIP2 (phosphatidylinositol 4,5‐biphosphate) to PIP3 pathway. Activated TGase serotonylates the small GTPases to place them in GTP, active form in which they facilitate the translocation of N‐glycan to the plasma membrane. E indicates epinephrine; IP3, inositol‐1,4,5‐triphosphate; NE, norepinephrine; PLC, phospholipase C; TGase, transglutaminase.
Paper: Cigarette Smoking‐Associated Alterations in Serotonin/Adrenalin Signaling Pathways of Platelets. Curtis Lee Lowery, et al. J Am Heart Assoc. 2017 May;6(5):e005465. PMC5524091, Figure 1
Pathway figure: Proposed mechanism by which 5‐HT/catecholamine signaling facilitates the membrane trafficking of N‐glycan
